Relations of Homo sapiens ITFG2-AS1 in Comparative Toxicogenomics Database, through Pathway Commons

ITFG2-AS1 is affected by 4,4'-sulfonyldiphenol [PMID 31601247]; S-(1,2-dichlorovinyl)-L-cysteine [PMID 35811015].